Reaction: 2 NAD+ + H2O + UDP-D-galactose <-> 2 NADH + 2 H+ + UDP-D-galacturonate (SABIO-RK)